Causal activity model. Organism: Danio rerio.

1. activity of gpr17 [PMID 36126653]
   is causally upstream of or within glial cell migration [PMID 36126653]

Gene products: gpr17

Model: oligodendrocyte migration enabled by gpr17 (D.rerio)